Organism: Arabidopsis thaliana
Source: AraCyc PMN 17

Reactions in order:
1. phytate + H2O => D-myo-inositol (1,2,3,5,6) pentakisphosphate + phosphate (EC 3.1.3.62, 3.1.3.26)
   no enzyme is linked to this step in the database
2. D-myo-inositol (1,2,3,5,6) pentakisphosphate + H2O => D-myo-inositol (1,2,3,6) tetrakisphosphate + phosphate
   no enzyme is linked to this step in the database
3. D-myo-inositol (1,2,3,6) tetrakisphosphate + H2O => D-myo-inositol (1,2,3) trisphosphate + phosphate
   no enzyme is linked to this step in the database
4. D-myo-inositol (1,2,3) trisphosphate + H2O => D-myo-inositol (1,2) bisphosphate + phosphate (EC 3.1.3.62)
   no enzyme is linked to this step in the database
5. D-myo-inositol (1,2,3,6) tetrakisphosphate + H2O => D-myo-inositol (1,2,6) trisphosphate + phosphate
   no enzyme is linked to this step in the database
   follows step 2
6. phytate + H2O => D-myo-inositol (1,2,4,5,6)-pentakisphosphate + phosphate (EC 3.1.3.62, 3.1.3.8)
   enzyme: multiple inositol-polyphosphate phosphatase, encoded by AT1G55990, AT1G09870
   enzyme: purple acid phosphatase 23, encoded by AT4G13700
7. D-myo-inositol (1,2,4,5,6)-pentakisphosphate + H2O => D-myo-inositol (1,2,5,6) tetrakisphosphate + phosphate (EC 3.1.3.62)
   enzyme: purple acid phosphatase 23, encoded by AT4G13700
   enzyme: multiple inositol-polyphosphate phosphatase, encoded by AT1G09870
8. D-myo-inositol (1,2,3,5,6) pentakisphosphate + H2O => D-myo-inositol (1,2,5,6) tetrakisphosphate + phosphate (EC 3.1.3.62)
   no enzyme is linked to this step in the database
   follows step 1
9. D-myo-inositol (1,2,5,6) tetrakisphosphate + H2O => D-myo-inositol (1,2,6) trisphosphate + phosphate (EC 3.1.3.62)
   enzyme: purple acid phosphatase 23, encoded by AT4G13700
   enzyme: multiple inositol-polyphosphate phosphatase, encoded by AT1G09870
   follows step 7
10. D-myo-inositol (1,2,6) trisphosphate + H2O => D-myo-inositol (1,2) bisphosphate + phosphate (EC 3.1.3.62)
   enzyme: purple acid phosphatase 23, encoded by AT4G13700
   enzyme: multiple inositol-polyphosphate phosphatase, encoded by AT1G09870
   follows step 5
11. D-myo-inositol (1,2) bisphosphate + H2O => 1D-myo-inositol 1-monophosphate + phosphate (EC 3.1.3)
   no enzyme is linked to this step in the database
   follows step 4
12. H2O + 1D-myo-inositol 1-monophosphate => myo-inositol + phosphate (EC 3.1.3.25)
   enzyme: myo-inositol 1-phosphate monophosphatase, encoded by AT1G31190
   enzyme: myo-inositol 1-phosphate monophosphatase, encoded by HISN7 (AT4G39120); located in chloroplast; evidence: PMID 19339506, 20023146. Note: HISN7/IMPL2 encodes a mulitfunctional enzyme that is involved in histidine biosynthesis. Its ability to dephosphorylate histidinol-phosphaste was demonstrated through functional complementation of a Streptomyces coelicolor hisN mutant [PMID 20023146]. A conserved glycine residue, Gly195, is required for this activity [PMID 20023146]. In addition, loss of this gene caused embryonic lethality in homozygous mutants that could be partially overcome through exogenous supplementation of histidine indicating that no other genes are functionally redundant with HISN7/IMPL2, at least in the developing embryo [PMID 20023146]. Recombinant HISN7/IMPL2 protein has also been shown to accept L-galactose 1-phosphate, D-myo-inositol 3-phosphate and D-myo-inositol 1-phosphate as good substrates for desphosphorylation [PMID 19339506]. However, an in vivo role for HISN7/IMPL2 in myo-inositol and ascorbate metabolism has not yet been demonstrated [PMID 20023146]. Expression studies show that this gene is expressed throughout the plant across multiple developmental stages. The lowest level of expression is reported in the pollen. A similar expression pattern has been observed for other genes in the histidine biosynthetic pathway [PMID 20023146]. In addition, like other participants in the pathway, this enzyme is localized in the chloroplast [PMID 20023146].
   enzyme: myo-inositol 1-phosphate monophosphatase, encoded by VTC4 (AT3G02870); evidence: PMID 15550539, 16595667, 19339506. Note: The enzyme was partially purified from Arabidopsis shoots. The enzyme has an absolute dependency on Mg2+. The corresponding gene was identified to be AT3G02870. Mutant plants show a 50% reduction of total ascorbate concentration. Recombinant VTC4 (At3g02870) was shown a multi-functional enzyme. In addition to L-galactose 1-phosphate, both D-myo-inositol 3-phosphate and D-myo-inositol 1-phosphate are also good substrates of the recombinant protein [PMID 19339506].
13. D-myo-inositol (1,2) bisphosphate + H2O => 1D-myo-inositol 2-phosphate + phosphate (EC 3.1.3.62)
   enzyme: purple acid phosphatase 23, encoded by AT4G13700
   enzyme: multiple inositol-polyphosphate phosphatase, encoded by AT1G09870
   follows step 4, 10
14. 1D-myo-inositol 2-phosphate + H2O => myo-inositol + phosphate (EC 3.1.3.25)
   no enzyme is linked to this step in the database

Genes (6): AT1G55990, PAP23, AT1G09870, IMPL1, IMPL2, VTC4

This is the pathway phytate degradation I

Identifier: PWY-4702
Pathway class: Phytate Degradation
References: PMID 10879469, 12405789, 15700415, 14568069

Summary:
Supporting evidence for this pathway in Arabidopsis thaliana col: Enzyme(s) that catalyzes one or more of the key reactions in this pathway were predicted in Arabidopsis thaliana col. Summary from MetaCyc: General Background Phytate (phytic acid) is the most abundant myo-inositol phosphate (hexakisphosphate) in plant cells. Phytate serves as a storage form of myo-inositol, phosphate and mineral nutrients for utilization during seed germination and seedling growth. It is deposited within single-membrane storage organelles referred to as protein bodies and is usually present as mixed complexes with minerals (K+, Mg2+, Ca2+, Fe2+, Zn2+) known as phytin [PMID 11590064, 8744268]. Up to 80% of the total seed phosphorus is stored in phytin [PMID 15700415]. Although phytate is found in large quantities in seeds, it is also present in other plant tissues and organs such as pollen, roots, tuber and turions (for review see [PMID 14568069]). The potential of phytate to form very stable complexes with mineral and proteins confers upon this molecule its notorious antinutritional properties. Humans and monogastric animals lack the hydrolytic phytases in their digestive tract. Therefore, the high concentrations of phytate in food grains and its ability to chelate mineral cations compromise mineral absorption. Undigested phytate in animal waste also contributes to eutrophication and environmental phosphorus pollution [PMID 11590064, 11906835]. The degradation of phytate is achieved by a group of enzymes called phytases which have been mostly studied in microorganisms and plants. Phytases belong to a special class of phosphomonoesterases and are capable of initiating the stepwise release of phosphate from phytate. Phytases are used to reduce the level of phosphate pollution in areas of intensive animal production. Addition of adequate amounts of microbial phytases in animal feed improves the utilization of phosphate from phytate, allowing for a reduction in inorganic phosphate supplementation in the diets for simple-stomached animals. As a result, the fecal phosphate excretion of these animals may be reduced by up to 50%. Finally, phytases can improve the nutritional value of plant-based foods (especially grains) by increasing the availability of the minerals chelated in phytin. This Pathway in Plants: The degradation of phytate into myo-inositol phosphate intermediates and, finally, myo-inositol, is performed by phytases which catalyze the removal of all the phosphate residues of the phytate molecule in a sequential order. Each myo-inositol intermediate is released from the enzyme and may become a substrate for further hydrolysis [PMID 12405789]. To date two main types of phytases have been described: 3-phytases (myo-inositol hexakisphosphate 3-phosphorylase, EC 3.1.3.8) and 4-phytases (myo-inositol hexakisphosphate 6-phosphorylase, EC 3.1.3.26), which lead to the production of Ins(1,2,4,5,6)P5 and Ins(1,2,3,5,6)P5, respectively, from phytate. The main phytate degradation route elucidated in legumes, cereals, Saccharomyces cerevisiae and Pseudomonas, then, goes from the conversion of either of these two compounds to Ins(1,2,5,6)P4, Ins(1,2,6)P3 and Ins(1,2)P2 [PMID 12405789]. A minor route proceeds through the dephosphorylation of Ins(1,2,3,5,6)P5 to Ins(1,2,3,6)P4. This minor branch results from lesser activities from the same enzymes involved in the catalysis of the reaction of the main branch, rather than that of the activity of a different set of enzymes [PMID 12405789, 10879469]. Note on Inositol Phosphates: Inositol phosphates containing the (1,2,3)-trisphosphate cluster are iron-binding antioxidants [PMID 9034232], and Ins(1,2,3,6)P4 has a structure that is moderately effective in opening calcium channels [PMID 9160166, 8141257]. In addition, Ins(1,2,6)P3 has anti-inflammatory and antisecretory properties.
